1,2-didecanoylglycerol
Mus musculus, Comparative Toxicogenomics Database, MeSH C044297

1,2-didecanoylglycerol results in increased expression of protein:
- Sprr1a (PMID 8617999)
